Receptor: NR1D2
Organism: Homo sapiens
Protein name: Nuclear receptor subfamily 1 group D member 2

Ligands in cell-cell communication lists:
1. Heme: listed by MEBOCOST; metabolite nuclear receptor